Pathway figure: Nickel induces blood-testis barrier damage through ROS-mediated p38 MAPK pathways in mice
Paper: Nickel induces blood-testis barrier damage through ROS-mediated p38 MAPK pathways in mice. Yuxin Zeng, et al. Redox Biol. 2023 Nov;67(2):102886. PMC10520947, F0
Possible Homo sapiens genes, matched automatically to the figure's text: CDH2, RASA1, RGS6, TJP1, SULT1A1, TRIP10, XK, NLRP1
